MNXR149969: reaction in the MetaNetX namespace

Reaction: 4-Hydroxymyxol = Myxol
Not balanced or not checked.

The same reaction in each source database:
- KEGG R07550: Myxol <=> 4-Hydroxymyxol
